Organism: Escherichia coli O81 (strain ED1a)

Sub-pathway: N-acetyl-alpha-D-glucosamine 1-phosphate from alpha-D-glucosamine 6-phosphate (route II)
Step 2 of 2: Bifunctional protein GlmU, gene glmU (ECED1_4420), UniProt B7N2G9, EC 2.7.7.23, 2.3.1.157
  alpha-D-glucosamine 1-phosphate + acetyl-CoA = N-acetyl-alpha-D-glucosamine 1-phosphate + CoA + H(+) [RHEA:13725]
  N-acetyl-alpha-D-glucosamine 1-phosphate + UTP + H(+) = UDP-N-acetyl-alpha-D-glucosamine + diphosphate [RHEA:13509]
  Cofactors: Mg(2+)
  Location: Cytoplasm
  Function: Catalyzes the last two sequential reactions in the de novo biosynthetic pathway for UDP-N-acetylglucosamine (UDP-GlcNAc). The C-terminal domain catalyzes the transfer of acetyl group from acetyl coenzyme A to glucosamine-1-phosphate (GlcN-1-P) to produce N-acetylglucosamine-1-phosphate (GlcNAc-1-P), which is converted into UDP-GlcNAc by the transfer of uridine 5-monophosphate (from uridine 5-triphosphate), a reaction catalyzed by the N-terminal domain.
  Evidence for the pathway: by sequence model

Sub-pathway: UDP-N-acetyl-alpha-D-glucosamine from N-acetyl-alpha-D-glucosamine 1-phosphate
Step 1 of 1: Bifunctional protein GlmU, gene glmU (ECED1_4420), UniProt B7N2G9, EC 2.7.7.23, 2.3.1.157
  alpha-D-glucosamine 1-phosphate + acetyl-CoA = N-acetyl-alpha-D-glucosamine 1-phosphate + CoA + H(+) [RHEA:13725]
  N-acetyl-alpha-D-glucosamine 1-phosphate + UTP + H(+) = UDP-N-acetyl-alpha-D-glucosamine + diphosphate [RHEA:13509]
  Cofactors: Mg(2+)
  Location: Cytoplasm
  Function: Catalyzes the last two sequential reactions in the de novo biosynthetic pathway for UDP-N-acetylglucosamine (UDP-GlcNAc). The C-terminal domain catalyzes the transfer of acetyl group from acetyl coenzyme A to glucosamine-1-phosphate (GlcN-1-P) to produce N-acetylglucosamine-1-phosphate (GlcNAc-1-P), which is converted into UDP-GlcNAc by the transfer of uridine 5-monophosphate (from uridine 5-triphosphate), a reaction catalyzed by the N-terminal domain.
  Evidence for the pathway: by sequence model

Pathway: UDP-N-acetyl-alpha-D-glucosamine biosynthesis (nucleotide-sugar biosynthesis) in Escherichia coli O81 (strain ED1a).
